The Autographa californica Nuclear Polyhedrosis Virus Major Envelope Glycoprotein GP64 (GP64) Family (TC 1.G.15)
============================================================

Transporter Classification Database family. Class 1: Channels/Pores; subclass 1.G: Viral Fusion Pores.

The envelope glycoprotein, GP64, of the baculovirus Autographa californica multicapsid nucleopolyhedrovirus (AcMNPV) is a class III viral fusion protein that mediates pH-triggered membrane fusion during virus entry. Viral fusion glycoproteins from many viruses contain a short region in the ectodomain and near the transmembrane domain, referred to as the pre-transmembrane (PTM) domain. In some cases, the PTM domain is rich in aromatic amino acids and plays an important role in membrane fusion. Although the 23-amino-acid (aa) PTM domain of AcMNPV GP64 lacks aromatic residues, it plays a role in membrane fusion. Li and Blissard 2009 generated point mutations in the GP64 PTM domain, focusing on amino acid positions conserved between baculovirus GP64 and thogotovirus GP75 proteins, as well as hydrophobic and charged amino acids. For each PTM-modified construct, trimerization, cell surface localization, membrane merger, pore formation and membrane fusion activity were examined. Eight non clustered residues important for membrane fusion activity were identified. While charged residues were not critical, three hydrophobic amino acids (L465, L476, and L480) played a role in membrane fusion and appeared to be involved in formation of the fusion pore. Several conserved residues (T463, G460, G462, and G474) were not required for membrane fusion but were important for budding and viral infectivity (Li and Blissard 2009).